Vanillin Degradation

ModelSEED biochemistry holds 12 reactions in this class.

Broader classes: Aromatic Compound Degradation; Degradation/Utilization/Assimilation

Pathways whose reactions all fall in this class (4):
- protocatechuate degradation I (meta-cleavage pathway) (8 reactions)
- superpathway of vanillin and vanillate degradation (11 reactions)
- vanillin and vanillate degradation I (3 reactions)
- vanillin and vanillate degradation II (2 reactions)